Ortholog: protein moonraker
KEGG ortholog K21765
Symbol: MNR

[Diseases]
  Oral-facial-digital syndrome (H00454)
  Joubert syndrome and related disorders (H00530)
  Short-rib thoracic dysplasia (H02157)

[Functional classification]
  KEGG Orthology (KO) > Brite Hierarchies > Protein families: genetic information processing > Chromosome and associated proteins
  Chromosome and associated proteins > Eukaryotic type > Centrosome formation proteins > Other centrosome associated proteins

[Genes in model organisms]
  Homo sapiens (human): KIAA0753
  Mus musculus (house mouse): 4933427D14Rik
  Rattus norvegicus (rat): 4933427D14Rikl
  Danio rerio (zebrafish): si:dkey-243i1.1

[References]
  Kodani A et al. Centriolar satellites assemble centrosomal microcephaly proteins to recruit CDK2 and promote centriole duplication. Elife 4:e07519 (2015) doi:10.7554/eLife.07519
